kaempferol 3-O-xylosyltransferase
Rhea reaction RHEA:22244

Enzyme classification: EC 2.4.2.56, kaempferol 3-O-xylosyltransferase
Equation: kaempferol + UDP-alpha-D-xylose = kaempferol 3-O-beta-D-xyloside + UDP + H(+)
Left side:
- kaempferol [kaempferol oxoanion]: CHEBI:58573; formula C15H9O6, charge -1; SMILES O=c1c([O-])c(-c2ccc(O)cc2)oc2cc(O)cc(O)c12
- UDP-alpha-D-xylose [UDP-α-D-xylose(2−)]: CHEBI:57632; formula C14H20N2O16P2, charge -2; SMILES O=c1ccn([C@@H]2O[C@H](COP(=O)([O-])OP(=O)([O-])O[C@H]3OC[C@@H](O)[C@H](O)[C@H]3O)[C@@H](O)[C@H]2O)c(=O)[nH]1
Right side:
- kaempferol 3-O-beta-D-xyloside [kaempferol 3-O-β-D-xyloside(1−)]: CHEBI:76272; formula C20H17O10, charge -1; SMILES O=c1c(O[C@@H]2OC[C@@H](O)[C@H](O)[C@H]2O)c(-c2ccc(O)cc2)oc2cc([O-])cc(O)c12
- UDP [UDP(3−)]: CHEBI:58223; formula C9H11N2O12P2, charge -3; SMILES O=c1ccn([C@@H]2O[C@H](COP(=O)([O-])OP(=O)([O-])[O-])[C@@H](O)[C@H]2O)c(=O)[nH]1
- H(+) [hydron]: CHEBI:15378; formula H, charge 1; SMILES [H+]
Reaction SMILES (left to right): O=C1C([O-])=C(C2=CC=C(O)C=C2)OC2=C1C(O)=CC(O)=C2.O=C1C=CN([C@@H]2O[C@H](COP(=O)([O-])OP(=O)([O-])O[C@H]3OC[C@@H](O)[C@H](O)[C@H]3O)[C@@H](O)[C@H]2O)C(=O)N1>>O=C1C2=C(O)C=C([O-])C=C2O/C(C2=CC=C(O)C=C2)=C\1O[C@@H]1OC[C@@H](O)[C@H](O)[C@H]1O.O=C1C=CN([C@@H]2O[C@H](COP(=O)([O-])OP(=O)([O-])[O-])[C@@H](O)[C@H]2O)C(=O)N1.[H+]
Status: approved, chemically balanced.
Cross-references: MetaCyc RXN-14702; KEGG R10609
Comment: Published in: Ishikura, N. and Yang, Z.Q. UDP-D-xylose: flavonol 3-O-xylosyltransferase from young leaves of Euonymus alatus f. ciliato-dentatus. Z. Naturforsch. C: Biosci. 46 (1991) 1003–1010.
